11 malonyl-CoA + acetyl-CoA + S-adenosyl-L-methionine + 12 NADPH + 22 H(+) = soppiline B + S-adenosyl-L-homocysteine + 12 CO2 + 12 NADP(+) + 12 CoA + 8 H2O
Rhea reaction RHEA:66940

Left side:
- 11 x malonyl-CoA [malonyl-CoA(5−)]: CHEBI:57384; formula C24H33N7O19P3S, charge -5; SMILES CC(C)(COP(=O)([O-])OP(=O)([O-])OC[C@H]1O[C@@H](n2cnc3c(N)ncnc32)[C@H](O)[C@@H]1OP(=O)([O-])[O-])[C@@H](O)C(=O)NCCC(=O)NCCSC(=O)CC(=O)[O-]
- acetyl-CoA [acetyl-CoA(4−)]: CHEBI:57288; formula C23H34N7O17P3S, charge -4; SMILES CC(=O)SCCNC(=O)CCNC(=O)[C@H](O)C(C)(C)COP(=O)([O-])OP(=O)([O-])OC[C@H]1O[C@@H](n2cnc3c(N)ncnc32)[C@H](O)[C@@H]1OP(=O)([O-])[O-]
- S-adenosyl-L-methionine [S-adenosyl-L-methionine zwitterion]: CHEBI:59789; formula C15H23N6O5S, charge 1; SMILES C[S+](CC[C@H]([NH3+])C(=O)[O-])C[C@H]1O[C@@H](n2cnc3c(N)ncnc32)[C@H](O)[C@@H]1O
- 12 x NADPH [NADPH(4−)]: CHEBI:57783; formula C21H26N7O17P3, charge -4; SMILES NC(=O)C1=CN([C@@H]2O[C@H](COP(=O)([O-])OP(=O)([O-])OC[C@H]3O[C@@H](n4cnc5c(N)ncnc54)[C@H](OP(=O)([O-])[O-])[C@@H]3O)[C@@H](O)[C@H]2O)C=CC1
- 22 x H(+) [hydron]: CHEBI:15378; formula H, charge 1; SMILES [H+]
Right side:
- soppiline B: CHEBI:167549; formula C24H34O2, charge 0; SMILES C/C=C(\C)CCCCCCC/C=C\C=C\C=C/Cc1cc(O)cc(O)c1
- S-adenosyl-L-homocysteine [S-adenosyl-L-homocysteine zwitterion]: CHEBI:57856; formula C14H20N6O5S, charge 0; SMILES Nc1ncnc2c1ncn2[C@@H]1O[C@H](CSCC[C@H]([NH3+])C(=O)[O-])[C@@H](O)[C@H]1O
- 12 x CO2 [carbon dioxide]: CHEBI:16526; formula CO2, charge 0; SMILES O=C=O
- 12 x NADP(+) [NADP(3−)]: CHEBI:58349; formula C21H25N7O17P3, charge -3; SMILES NC(=O)c1ccc[n+]([C@@H]2O[C@H](COP(=O)([O-])OP(=O)([O-])OC[C@H]3O[C@@H](n4cnc5c(N)ncnc54)[C@H](OP(=O)([O-])[O-])[C@@H]3O)[C@@H](O)[C@H]2O)c1
- 12 x CoA [coenzyme A(4−)]: CHEBI:57287; formula C21H32N7O16P3S, charge -4; SMILES CC(C)(COP(=O)([O-])OP(=O)([O-])OC[C@H]1O[C@@H](n2cnc3c(N)ncnc32)[C@H](O)[C@@H]1OP(=O)([O-])[O-])[C@@H](O)C(=O)NCCC(=O)NCCS
- 8 x H2O [water]: CHEBI:15377; formula H2O, charge 0; SMILES O
Reaction SMILES (left to right): CC(C)(COP(=O)([O-])OP(=O)([O-])OC[C@H]1O[C@@H](N2C=NC3=C2N=CN=C3N)[C@H](O)[C@@H]1OP(=O)([O-])[O-])[C@@H](O)C(=O)NCCC(=O)NCCSC(=O)CC(=O)[O-].CC(C)(COP(=O)([O-])OP(=O)([O-])OC[C@H]1O[C@@H](N2C=NC3=C2N=CN=C3N)[C@H](O)[C@@H]1OP(=O)([O-])[O-])[C@@H](O)C(=O)NCCC(=O)NCCSC(=O)CC(=O)[O-].CC(C)(COP(=O)([O-])OP(=O)([O-])OC[C@H]1O[C@@H](N2C=NC3=C2N=CN=C3N)[C@H](O)[C@@H]1OP(=O)([O-])[O-])[C@@H](O)C(=O)NCCC(=O)NCCSC(=O)CC(=O)[O-].CC(C)(COP(=O)([O-])OP(=O)([O-])OC[C@H]1O[C@@H](N2C=NC3=C2N=CN=C3N)[C@H](O)[C@@H]1OP(=O)([O-])[O-])[C@@H](O)C(=O)NCCC(=O)NCCSC(=O)CC(=O)[O-].CC(C)(COP(=O)([O-])OP(=O)([O-])OC[C@H]1O[C@@H](N2C=NC3=C2N=CN=C3N)[C@H](O)[C@@H]1OP(=O)([O-])[O-])[C@@H](O)C(=O)NCCC(=O)NCCSC(=O)CC(=O)[O-].CC(C)(COP(=O)([O-])OP(=O)([O-])OC[C@H]1O[C@@H](N2C=NC3=C2N=CN=C3N)[C@H](O)[C@@H]1OP(=O)([O-])[O-])[C@@H](O)C(=O)NCCC(=O)NCCSC(=O)CC(=O)[O-].CC(C)(COP(=O)([O-])OP(=O)([O-])OC[C@H]1O[C@@H](N2C=NC3=C2N=CN=C3N)[C@H](O)[C@@H]1OP(=O)([O-])[O-])[C@@H](O)C(=O)NCCC(=O)NCCSC(=O)CC(=O)[O-].CC(C)(COP(=O)([O-])OP(=O)([O-])OC[C@H]1O[C@@H](N2C=NC3=C2N=CN=C3N)[C@H](O)[C@@H]1OP(=O)([O-])[O-])[C@@H](O)C(=O)NCCC(=O)NCCSC(=O)CC(=O)[O-].CC(C)(COP(=O)([O-])OP(=O)([O-])OC[C@H]1O[C@@H](N2C=NC3=C2N=CN=C3N)[C@H](O)[C@@H]1OP(=O)([O-])[O-])[C@@H](O)C(=O)NCCC(=O)NCCSC(=O)CC(=O)[O-].CC(C)(COP(=O)([O-])OP(=O)([O-])OC[C@H]1O[C@@H](N2C=NC3=C2N=CN=C3N)[C@H](O)[C@@H]1OP(=O)([O-])[O-])[C@@H](O)C(=O)NCCC(=O)NCCSC(=O)CC(=O)[O-].CC(C)(COP(=O)([O-])OP(=O)([O-])OC[C@H]1O[C@@H](N2C=NC3=C2N=CN=C3N)[C@H](O)[C@@H]1OP(=O)([O-])[O-])[C@@H](O)C(=O)NCCC(=O)NCCSC(=O)CC(=O)[O-].CC(=O)SCCNC(=O)CCNC(=O)[C@H](O)C(C)(C)COP(=O)([O-])OP(=O)([O-])OC[C@H]1O[C@@H](N2C=NC3=C2N=CN=C3N)[C@H](O)[C@@H]1OP(=O)([O-])[O-].C[S+](CC[C@H]([NH3+])C(=O)[O-])C[C@H]1O[C@@H](N2C=NC3=C2N=CN=C3N)[C@H](O)[C@@H]1O.NC(=O)C1=CN([C@@H]2O[C@H](COP(=O)([O-])OP(=O)([O-])OC[C@H]3O[C@@H](N4C=NC5=C4N=CN=C5N)[C@H](OP(=O)([O-])[O-])[C@@H]3O)[C@@H](O)[C@H]2O)C=CC1.NC(=O)C1=CN([C@@H]2O[C@H](COP(=O)([O-])OP(=O)([O-])OC[C@H]3O[C@@H](N4C=NC5=C4N=CN=C5N)[C@H](OP(=O)([O-])[O-])[C@@H]3O)[C@@H](O)[C@H]2O)C=CC1.NC(=O)C1=CN([C@@H]2O[C@H](COP(=O)([O-])OP(=O)([O-])OC[C@H]3O[C@@H](N4C=NC5=C4N=CN=C5N)[C@H](OP(=O)([O-])[O-])[C@@H]3O)[C@@H](O)[C@H]2O)C=CC1.NC(=O)C1=CN([C@@H]2O[C@H](COP(=O)([O-])OP(=O)([O-])OC[C@H]3O[C@@H](N4C=NC5=C4N=CN=C5N)[C@H](OP(=O)([O-])[O-])[C@@H]3O)[C@@H](O)[C@H]2O)C=CC1.NC(=O)C1=CN([C@@H]2O[C@H](COP(=O)([O-])OP(=O)([O-])OC[C@H]3O[C@@H](N4C=NC5=C4N=CN=C5N)[C@H](OP(=O)([O-])[O-])[C@@H]3O)[C@@H](O)[C@H]2O)C=CC1.NC(=O)C1=CN([C@@H]2O[C@H](COP(=O)([O-])OP(=O)([O-])OC[C@H]3O[C@@H](N4C=NC5=C4N=CN=C5N)[C@H](OP(=O)([O-])[O-])[C@@H]3O)[C@@H](O)[C@H]2O)C=CC1.NC(=O)C1=CN([C@@H]2O[C@H](COP(=O)([O-])OP(=O)([O-])OC[C@H]3O[C@@H](N4C=NC5=C4N=CN=C5N)[C@H](OP(=O)([O-])[O-])[C@@H]3O)[C@@H](O)[C@H]2O)C=CC1.NC(=O)C1=CN([C@@H]2O[C@H](COP(=O)([O-])OP(=O)([O-])OC[C@H]3O[C@@H](N4C=NC5=C4N=CN=C5N)[C@H](OP(=O)([O-])[O-])[C@@H]3O)[C@@H](O)[C@H]2O)C=CC1.NC(=O)C1=CN([C@@H]2O[C@H](COP(=O)([O-])OP(=O)([O-])OC[C@H]3O[C@@H](N4C=NC5=C4N=CN=C5N)[C@H](OP(=O)([O-])[O-])[C@@H]3O)[C@@H](O)[C@H]2O)C=CC1.NC(=O)C1=CN([C@@H]2O[C@H](COP(=O)([O-])OP(=O)([O-])OC[C@H]3O[C@@H](N4C=NC5=C4N=CN=C5N)[C@H](OP(=O)([O-])[O-])[C@@H]3O)[C@@H](O)[C@H]2O)C=CC1.NC(=O)C1=CN([C@@H]2O[C@H](COP(=O)([O-])OP(=O)([O-])OC[C@H]3O[C@@H](N4C=NC5=C4N=CN=C5N)[C@H](OP(=O)([O-])[O-])[C@@H]3O)[C@@H](O)[C@H]2O)C=CC1.NC(=O)C1=CN([C@@H]2O[C@H](COP(=O)([O-])OP(=O)([O-])OC[C@H]3O[C@@H](N4C=NC5=C4N=CN=C5N)[C@H](OP(=O)([O-])[O-])[C@@H]3O)[C@@H](O)[C@H]2O)C=CC1.[H+].[H+].[H+].[H+].[H+].[H+].[H+].[H+].[H+].[H+].[H+].[H+].[H+].[H+].[H+].[H+].[H+].[H+].[H+].[H+].[H+].[H+]>>C/C=C(\C)CCCCCCC/C=C\C=C\C=C/CC1=CC(O)=CC(O)=C1.NC1=NC=NC2=C1N=CN2[C@@H]1O[C@H](CSCC[C@H]([NH3+])C(=O)[O-])[C@@H](O)[C@H]1O.O=C=O.O=C=O.O=C=O.O=C=O.O=C=O.O=C=O.O=C=O.O=C=O.O=C=O.O=C=O.O=C=O.O=C=O.NC(=O)C1=CC=C[N+]([C@@H]2O[C@H](COP(=O)([O-])OP(=O)([O-])OC[C@H]3O[C@@H](N4C=NC5=C4N=CN=C5N)[C@H](OP(=O)([O-])[O-])[C@@H]3O)[C@@H](O)[C@H]2O)=C1.NC(=O)C1=CC=C[N+]([C@@H]2O[C@H](COP(=O)([O-])OP(=O)([O-])OC[C@H]3O[C@@H](N4C=NC5=C4N=CN=C5N)[C@H](OP(=O)([O-])[O-])[C@@H]3O)[C@@H](O)[C@H]2O)=C1.NC(=O)C1=CC=C[N+]([C@@H]2O[C@H](COP(=O)([O-])OP(=O)([O-])OC[C@H]3O[C@@H](N4C=NC5=C4N=CN=C5N)[C@H](OP(=O)([O-])[O-])[C@@H]3O)[C@@H](O)[C@H]2O)=C1.NC(=O)C1=CC=C[N+]([C@@H]2O[C@H](COP(=O)([O-])OP(=O)([O-])OC[C@H]3O[C@@H](N4C=NC5=C4N=CN=C5N)[C@H](OP(=O)([O-])[O-])[C@@H]3O)[C@@H](O)[C@H]2O)=C1.NC(=O)C1=CC=C[N+]([C@@H]2O[C@H](COP(=O)([O-])OP(=O)([O-])OC[C@H]3O[C@@H](N4C=NC5=C4N=CN=C5N)[C@H](OP(=O)([O-])[O-])[C@@H]3O)[C@@H](O)[C@H]2O)=C1.NC(=O)C1=CC=C[N+]([C@@H]2O[C@H](COP(=O)([O-])OP(=O)([O-])OC[C@H]3O[C@@H](N4C=NC5=C4N=CN=C5N)[C@H](OP(=O)([O-])[O-])[C@@H]3O)[C@@H](O)[C@H]2O)=C1.NC(=O)C1=CC=C[N+]([C@@H]2O[C@H](COP(=O)([O-])OP(=O)([O-])OC[C@H]3O[C@@H](N4C=NC5=C4N=CN=C5N)[C@H](OP(=O)([O-])[O-])[C@@H]3O)[C@@H](O)[C@H]2O)=C1.NC(=O)C1=CC=C[N+]([C@@H]2O[C@H](COP(=O)([O-])OP(=O)([O-])OC[C@H]3O[C@@H](N4C=NC5=C4N=CN=C5N)[C@H](OP(=O)([O-])[O-])[C@@H]3O)[C@@H](O)[C@H]2O)=C1.NC(=O)C1=CC=C[N+]([C@@H]2O[C@H](COP(=O)([O-])OP(=O)([O-])OC[C@H]3O[C@@H](N4C=NC5=C4N=CN=C5N)[C@H](OP(=O)([O-])[O-])[C@@H]3O)[C@@H](O)[C@H]2O)=C1.NC(=O)C1=CC=C[N+]([C@@H]2O[C@H](COP(=O)([O-])OP(=O)([O-])OC[C@H]3O[C@@H](N4C=NC5=C4N=CN=C5N)[C@H](OP(=O)([O-])[O-])[C@@H]3O)[C@@H](O)[C@H]2O)=C1.NC(=O)C1=CC=C[N+]([C@@H]2O[C@H](COP(=O)([O-])OP(=O)([O-])OC[C@H]3O[C@@H](N4C=NC5=C4N=CN=C5N)[C@H](OP(=O)([O-])[O-])[C@@H]3O)[C@@H](O)[C@H]2O)=C1.NC(=O)C1=CC=C[N+]([C@@H]2O[C@H](COP(=O)([O-])OP(=O)([O-])OC[C@H]3O[C@@H](N4C=NC5=C4N=CN=C5N)[C@H](OP(=O)([O-])[O-])[C@@H]3O)[C@@H](O)[C@H]2O)=C1.CC(C)(COP(=O)([O-])OP(=O)([O-])OC[C@H]1O[C@@H](N2C=NC3=C2N=CN=C3N)[C@H](O)[C@@H]1OP(=O)([O-])[O-])[C@@H](O)C(=O)NCCC(=O)NCCS.CC(C)(COP(=O)([O-])OP(=O)([O-])OC[C@H]1O[C@@H](N2C=NC3=C2N=CN=C3N)[C@H](O)[C@@H]1OP(=O)([O-])[O-])[C@@H](O)C(=O)NCCC(=O)NCCS.CC(C)(COP(=O)([O-])OP(=O)([O-])OC[C@H]1O[C@@H](N2C=NC3=C2N=CN=C3N)[C@H](O)[C@@H]1OP(=O)([O-])[O-])[C@@H](O)C(=O)NCCC(=O)NCCS.CC(C)(COP(=O)([O-])OP(=O)([O-])OC[C@H]1O[C@@H](N2C=NC3=C2N=CN=C3N)[C@H](O)[C@@H]1OP(=O)([O-])[O-])[C@@H](O)C(=O)NCCC(=O)NCCS.CC(C)(COP(=O)([O-])OP(=O)([O-])OC[C@H]1O[C@@H](N2C=NC3=C2N=CN=C3N)[C@H](O)[C@@H]1OP(=O)([O-])[O-])[C@@H](O)C(=O)NCCC(=O)NCCS.CC(C)(COP(=O)([O-])OP(=O)([O-])OC[C@H]1O[C@@H](N2C=NC3=C2N=CN=C3N)[C@H](O)[C@@H]1OP(=O)([O-])[O-])[C@@H](O)C(=O)NCCC(=O)NCCS.CC(C)(COP(=O)([O-])OP(=O)([O-])OC[C@H]1O[C@@H](N2C=NC3=C2N=CN=C3N)[C@H](O)[C@@H]1OP(=O)([O-])[O-])[C@@H](O)C(=O)NCCC(=O)NCCS.CC(C)(COP(=O)([O-])OP(=O)([O-])OC[C@H]1O[C@@H](N2C=NC3=C2N=CN=C3N)[C@H](O)[C@@H]1OP(=O)([O-])[O-])[C@@H](O)C(=O)NCCC(=O)NCCS.CC(C)(COP(=O)([O-])OP(=O)([O-])OC[C@H]1O[C@@H](N2C=NC3=C2N=CN=C3N)[C@H](O)[C@@H]1OP(=O)([O-])[O-])[C@@H](O)C(=O)NCCC(=O)NCCS.CC(C)(COP(=O)([O-])OP(=O)([O-])OC[C@H]1O[C@@H](N2C=NC3=C2N=CN=C3N)[C@H](O)[C@@H]1OP(=O)([O-])[O-])[C@@H](O)C(=O)NCCC(=O)NCCS.CC(C)(COP(=O)([O-])OP(=O)([O-])OC[C@H]1O[C@@H](N2C=NC3=C2N=CN=C3N)[C@H](O)[C@@H]1OP(=O)([O-])[O-])[C@@H](O)C(=O)NCCC(=O)NCCS.CC(C)(COP(=O)([O-])OP(=O)([O-])OC[C@H]1O[C@@H](N2C=NC3=C2N=CN=C3N)[C@H](O)[C@@H]1OP(=O)([O-])[O-])[C@@H](O)C(=O)NCCC(=O)NCCS.[H]O[H].[H]O[H].[H]O[H].[H]O[H].[H]O[H].[H]O[H].[H]O[H].[H]O[H]
Status: approved, chemically balanced.

Enzymes curated in Swiss-Prot (1 proteins, 1 organisms):
- Penicillium soppii: pspB, Type III polyketide synthase pspB (P0DUK2; physiological direction left-to-right; experimental; PMID:31086874)

Literature: PMID:31086874
